Pathway: biotin biosynthesis
Organism: Parvibaculum lavamentivorans (strain DS-1 / DSM 13023 / NCIMB 13966)

Class: Cofactor biosynthesis

Member: Putative 8-amino-7-oxononanoate synthase, gene bioF (Plav_0039), UniProt A7HP29, EC 2.3.1.47
  6-carboxyhexanoyl-[ACP] + L-alanine + H(+) = (8S)-8-amino-7-oxononanoate + holo-[ACP] + CO2 [RHEA:42288]
  Cofactors: pyridoxal 5'-phosphate

Sub-pathway: biotin from 7,8-diaminononanoate
Step 2 of 2: Biotin synthase, gene bioB (Plav_0036), UniProt A7HP26, EC 2.8.1.6
  (4R,5S)-dethiobiotin + (sulfur carrier)-SH + 2 reduced [2Fe-2S]-[ferredoxin] + 2 S-adenosyl-L-methionine = (sulfur carrier)-H + biotin + 2 5'-deoxyadenosine + 2 L-methionine + 2 oxidized [2Fe-2S]-[ferredoxin] [RHEA:22060]
  Cofactors: [4Fe-4S] cluster, [2Fe-2S] cluster
  Evidence for the pathway: by sequence model
